A KEGG ortholog group

## Functional classification
  KEGG Orthology (KO) > Brite Hierarchies > Protein families: genetic information processing > Transcription factors
  Transcription factors > Eukaryotic type > beta-Scaffold factors with minor groove contacts > SAND domain-containing proteins

The ortholog described above: glucocorticoid modulatory element-binding protein
KEGG ortholog K24505
Symbol: GMEB

## Genes in model organisms
  Homo sapiens (human): GMEB1, GMEB2
  Mus musculus (house mouse): Gmeb2, Gmeb1
  Caenorhabditis elegans (nematode): gmeb-1, spe-44, gmeb-3, gmeb-2
  Rattus norvegicus (rat): Gmeb1, Gmeb2
  Danio rerio (zebrafish): gmeb1, gmeb2

## References
  Christensen J et al. Two new members of the emerging KDWK family of combinatorial transcription modulators bind as a heterodimer to flexibly spaced PuCGPy half-sites. Mol Cell Biol 19:7741-50 (1999) doi:10.1128/mcb.19.11.7741
